Spermine
Mesocricetus, Comparative Toxicogenomics Database, MeSH D013096

Effects on cell and tissue processes:
- Spermine results in increased cell death, in CHO Cells (PMID 20885010)
